elaidic acid
Sus scrofa, Comparative Toxicogenomics Database, MeSH C011459

Effects on cell and tissue processes:
- [Dietary Fats affects long-chain fatty acid metabolic process] which results in decreased abundance of elaidic acid, in Colon (PMID 31360149)
- [[Dietary Fats co-treated with Sodium Glutamate] affects long-chain fatty acid metabolic process] which results in decreased abundance of elaidic acid, in Colon (PMID 31360149)
- [[Dietary Fats co-treated with Sodium Glutamate] affects long-chain fatty acid metabolic process] which results in increased abundance of elaidic acid, in Cecum (PMID 31360149)
- [Sodium Glutamate affects long-chain fatty acid metabolic process] which results in increased abundance of elaidic acid, in Ileum (PMID 31360149)
